Effects of Ginsenosides on PI3K/AKT signaling pathway
The effects of Ginsenosides on PI3K/AKT signaling pathway. Soudeh Ghafouri-Fard, et al. Mol Biol Rep. 2022;49(7):6701-6716. PMC9270311, F3

Several studies have shown that ginsenosides have anti-tumor activity. In tumor cells, ginsenosides could induce exogenous apoptosis via enhancing the expression of TRAILs, p53, Fas/FasL, resulting in the activation of caspase cascades (Pro-caspase-8-caspase-3) []. Ginsenosides could regulate the JAK/STAT pathway involved in immune regulatory processes. They have regulatory roles on P53, Fas/FasL, and Bax []. Indeed, ginsenosides via blocking JAK1/STAT3 could decrease the expression of STAT3 target genes, including survivin, Bcl-2, Bcl-xL. Therefore, they could increase apoptosis in tumor cells via inhibiting the mentioned pathway [, ]. Interestingly, they could inhibit NF-кB signaling by regulating Bax/Bcl-2 expression, resulting in the inhibition of angiogenesis []. Ginsenosides also via blocking the PI3K/AKT/mTOR could inhibit the proliferation of cancer cells and induce apoptosis [, ]. Ginsenosides by decreasing the expression of some cell cycle proteins including Cyclin-B1 could block tumor cell cycles [, ]. Ginsenosides by upregulating the expression of LC3-II, Beclin-1, and Atg7 could also induce autophagy, resulting in tumor cell death [, ]

Candidate Homo sapiens genes, from OCR of the figure and alias matching: ATG7, PCNA, MTOR, GSK3B, CAT, BAX, BCL2
